HYLS1
Organism: Homo sapiens
Identifier: Q96M11
Protein name: Centriolar and ciliogenesis-associated protein HYLS1

Regulation collected from pathway and interaction resources:
Binding partners, no direction known: ERG28 [HPRD, SPIKE; PMID 16169070, 17145710]

Intercellular roles and location: intracellular